Crb1 PMID:15316081
GO-CAM causal activity model. Organism: Mus musculus.
Gene products: Crb1, Pals1, Upp1

Activities:
1. protein binding, enabled by Crb1 [physical interaction: PMID 15316081]
   input: Upp1 [PMID 15316081]; Pals1 [PMID 15316081]

2. activity of Crb1 [mutant phenotype: PMID 15316081]
   is causally upstream of or within step 3 (establishment of bipolar cell polarity involved in cell morphogenesis) [mutant phenotype: PMID 15316081]

3. establishment of bipolar cell polarity involved in cell morphogenesis
   part of: camera-type eye photoreceptor cell development [PMID 15316081]

4. activity of Crb1 [mutant phenotype: PMID 15316081]
   is causally upstream of or within post-embryonic retina morphogenesis in camera-type eye [mutant phenotype: PMID 15316081]

5. activity of Crb1 [mutant phenotype: PMID 15316081]
   is causally upstream of or within visual perception [mutant phenotype: PMID 15316081]
Other statements:
- Crb1 (located in adherens junction (part of photoreceptor outer segment)) [direct assay: PMID 15316081]
- Crb1 (located in apical junction complex (part of photoreceptor outer segment)) [direct assay: PMID 15316081]